L-tryptophan degradation via pyruvate pathway in Clostridium tetani (strain Massachusetts / E88)

Class: Amino-acid degradation

Sub-pathway: indole and pyruvate from L-tryptophan
Step 1 of 1: Tryptophanase, gene tnaA (CTC_01509), UniProt Q894M8, EC 4.1.99.1
  L-tryptophan + H2O = indole + pyruvate + NH4(+) [RHEA:19553]
  Cofactors: pyridoxal 5'-phosphate
  Evidence for the pathway: by sequence model
